MNXR202532: reaction in the MetaNetX namespace

Reaction: NADH (MNXM10) + H(+) (MNXM1) + octanal (MNXM2705) + NH4(+) (MNXM729302) = octylamine (MNXM65381) + NAD(+) (MNXM8) + H2O (WATER)
Mass and charge balanced.
Compounds:
- NADH (MNXM10; chebi:57945), C21H27N7O14P2, charge -2, SMILES NC(=O)C1=CN([C@@H]2O[C@H](COP(=O)([O-])OP(=O)([O-])OC[C@H]3O[C@@H](N4C=NC5=C4N=CN=C5N)[C@H](O)[C@@H]3O)[C@@H](O)[C@H]2O)C=CC1
- H(+) (MNXM1; mnx:PROTON), H, charge 1, SMILES [H+]
- octanal (MNXM2705; chebi:17935), C8H16O, charge 0, SMILES CCCCCCCC=O
- NH4(+) (MNXM729302; chebi:28938), H4N, charge 1, SMILES [H][N+]([H])([H])[H]
- octylamine (MNXM65381; chebi:195453), C8H20N, charge 1, SMILES CCCCCCCC[NH3+]
- NAD(+) (MNXM8; chebi:57540), C21H26N7O14P2, charge -1, SMILES NC(=O)C1=CC=C[N+]([C@@H]2O[C@H](COP(=O)([O-])OP(=O)([O-])OC[C@H]3O[C@@H](N4C=NC5=C4N=CN=C5N)[C@H](O)[C@@H]3O)[C@@H](O)[C@H]2O)=C1
- H2O (WATER; mnx:WATER), H2O, charge 0, SMILES [H]O[H]

The same reaction in each source database:
- Rhea 76843: octylamine + NAD(+) + H2O = octanal + NH4(+) + NADH + H(+)
